MNXR128629: 2,5-dioxopentanoate:NAD+ 5-oxidoreductase

Reaction: NADH (MNXM10) + 2-oxoglutarate (MNXM1368744) + 2 H(+) (MNXM1) = 2,5-dioxopentanoate (MNXM770) + NAD(+) (MNXM8) + H2O (WATER)
Mass and charge balanced.
EC numbers: 1.2.1.-; 1.2.1.26 (2,5-dioxovalerate dehydrogenase); 1.2.1.3 (aldehyde dehydrogenase (NAD(+)))

The same reaction in each source database:
- KEGG R11768 (2,5-dioxopentanoate:NAD+ 5-oxidoreductase): 2,5-Dioxopentanoate + NAD+ + H2O <=> 2-Oxoglutarate + NADH + H+
- Rhea 47152: 2,5-dioxopentanoate + NAD(+) + H2O = 2-oxoglutarate + NADH + 2 H(+)
- SABIO-RK 13440: NAD+ + H2O + 2,5-Dioxopentanoate = NADH + H+ + 2-Oxoglutarate
- ModelSEED rxn37372 (RXN-8775.c.metaexp.NAD_NADH): H2O + NAD + 2,5-Dioxopentanoate = NADH + 2-Oxoglutarate + 2 H+
